Reaction: Detyrosinated alpha-tubulin (MNXM17230) + ATP (MNXM3) + L-tyrosine (MNXM76) = H(+) (MNXM1) + ADP (MNXM40333) + alpha-Tubulin (MNXM739687) + phosphate (MNXM9)
Mass and charge balanced.
Compounds:
- Detyrosinated alpha-tubulin (MNXM17230; keggC:C05234), C4H6N2O3*2, charge 0, SMILES [*][C@H](N)C(=O)N[C@@H]([*])C(=O)O
- ATP (MNXM3; chebi:30616), C10H12N5O13P3, charge -4, SMILES NC1=NC=NC2=C1N=CN2[C@@H]1O[C@H](COP(=O)([O-])OP(=O)([O-])OP(=O)([O-])[O-])[C@@H](O)[C@H]1O
- L-tyrosine (MNXM76; chebi:58315), C9H11NO3, charge 0, SMILES [NH3+][C@@H](CC1=CC=C(O)C=C1)C(=O)[O-]
- H(+) (MNXM1; mnx:PROTON), H, charge 1, SMILES [H+]
- ADP (MNXM40333; chebi:456216), C10H12N5O10P2, charge -3, SMILES NC1=NC=NC2=C1N=CN2[C@@H]1O[C@H](COP(=O)([O-])OP(=O)([O-])[O-])[C@@H](O)[C@H]1O
- alpha-Tubulin (MNXM739687; keggC:C01392), C13H15N3O5*2, charge 0, SMILES [*][C@H](N)C(=O)N[C@@H]([*])C(=O)N[C@@H](CC1=CC=C(O)C=C1)C(=O)O
- phosphate (MNXM9; chebi:43474), HO4P, charge -2, SMILES [H]OP(=O)([O-])[O-]

The same reaction in each source database:
- KEGG: ATP + Detyrosinated alpha-tubulin + L-Tyrosine <=> alpha-Tubulin + ADP + Orthophosphate

Names: alpha-tubulin:L-tyrosine ligase (ADP-forming); tubulin--tyrosine ligase
EC numbers: 6.3.2.25 (tubulin--tyrosine ligase)
Source identifiers: KEGG R04730
MetaNetX MNXR151847
